Anoikis (Cell death by anoikis)
Signalling relations curated in SPIKE. Organism: Homo sapiens.
apoptotic cell death induced by loss of matrix attachment, anoikis

Upstream: Cell adhesion inhibits (-) Anoikis by indirect [Frisch 1997, PMID 9330874]
Upstream: Integrin, alpha/beta1 inhibits (-) Anoikis by indirect [Frisch 1997, PMID 9330874]
Downstream: Anoikis activates (+) Apoptosis by indirect [Chiarugi 2008, PMID 18708031]